HTR3D: pathway-derived functional interactions
Reactome functional interaction network. Organism: Homo sapiens.

- HTR3D is functionally linked, without direction, to [same complex] HTR3A.